NADH-ubiquinone oxidoreductase chain 4 (gene ND4, UniProt Q6JTG2, BMDBP00265)

Organism: Bos taurus
Type: enzyme
General function: Energy production and conversion
Specific function: Core subunit of the mitochondrial membrane respiratory chain NADH dehydrogenase (Complex I) that is believed to belong to the minimal assembly required for catalysis. Complex I functions in the transfer of electrons from NADH to the respiratory chain. The immediate electron acceptor for the enzyme is believed to be ubiquinone.

Associated metabolites
Ubiquinol; QH2; NADH; Ubiquinone; Ubiquinol-6